Picoxystrobin: biotransformation pathway (enviPath, EAWAG-SOIL)

Under aerobic conditions, picoxystrobin was relatively fast degraded in soil, with aerobic half-life between 20 and 30. Degradation lead to mineralisation to a large extent. Picoxystrobin degraded to form IN-QDY62 and IN-QDK50 as major products. IN-QDY62 metabolised further moderately with a half-life between 20 and 50 days. IN-QDK50, with a half-life between 10 to 30 days, was as well moderately degraded. IN-QDY64 was the only identified minor metabolite.

Transformation steps:
1. Phthalic acid (C1=CC(=C(C=C1)C(=O)O)C(=O)O) => CO2 (C(=O)=O)
2. CO/C=C(\C1=C(C=CC=C1)COC2=NC(=CC=C2)C(F)(F)F)/C(=O)OC => CO/C=C(\C1=C(C=CC=C1)COC2=NC(=CC=C2)C(F)(F)F)/C(=O)O; rule bt0024-2218 SMIRKS [#6:2]-[#8:1]-[#6:6](-[#1,#6:3])=[O:7]>>[H][#8]-[#6:2].[#8-:1]-[#6:6](-[#1,#6:3])=[O:7]
3. CO/C=C(\C1=C(C=CC=C1)COC2=NC(=CC=C2)C(F)(F)F)/C(=O)OC => IN-QDY63 (C1=CC(=C(C=C1)C(=O)O)COC2=NC(=CC=C2)C(F)(F)F)
4. CO/C=C(\C1=C(C=CC=C1)COC2=NC(=CC=C2)C(F)(F)F)/C(=O)OC => C1=CC(=O)NC(=C1)C(F)(F)F
5. CO/C=C(\C1=C(C=CC=C1)COC2=NC(=CC=C2)C(F)(F)F)/C(=O)O => C1=CC(=O)NC(=C1)C(F)(F)F
6. IN-QDY63 (C1=CC(=C(C=C1)C(=O)O)COC2=NC(=CC=C2)C(F)(F)F) => CO2 (C(=O)=O)
7. C1=CC(=O)NC(=C1)C(F)(F)F => CO2 (C(=O)=O)
8. C1=CC(=O)NC(=C1)C(F)(F)F => COC1=NC(=CC=C1)C(F)(F)F
9. COC1=NC(=CC=C1)C(F)(F)F => CO2 (C(=O)=O)
10. COC1=NC(=CC=C1)C(F)(F)F => C1=CC(=O)NC(=C1)C(F)(F)F